Type: protein
Organism: Homo sapiens

Curated causal relations that act on it:
PTPN1 (Tyrosine-protein phosphatase non-receptor type 1) stabilizes [this protein] by dephosphorylation at Tyr291 (KSEPEPVyIDEDKMD).
  Evidence (PMID 20504764; Homo sapiens): Together, the results presented here demonstrate that PTP1B can influence RTK signaling in a previously unrecognized manner. We show that PTP1B directly targets [this protein], part of the ESCRT-0 endosomal sorting complex, and we provide the first evidence that tyrosine phosphorylation affects STAM localization and function. This regulatory mechanism could impact signaling downstream of numerous cell surface receptors that are ubiquitinated and recognized by this conserved sorting machinery.

EGFR (Epidermal growth factor receptor) acts, with unknown effect, on [this protein] by phosphorylation at Tyr192 (HTETKSLyPSSEIQL).
  Evidence (PMID 11687594; in vitro): Another major tyrosine phosphorylation site of [this protein] was identified as Tyr-192

Regulated entity: STAM2
Identifier: O75886
Protein name: Signal transducing adapter molecule 2